putative glucuronide porin
KEGG ortholog K16140
Symbol: uidC, gusC

Genes in model organisms
* Escherichia coli K-12 MG1655: uidC
